Koduru2022 - Lactococcus lactis subsp. lactis IL1403 (BioModels MODEL2210190010): Polyketide sugar unit biosynthesis
Organism: Lactococcus lactis
4 reactions and 4 genes.

1. glucose 1 phosphate thymidylyltransferase (G1PTT), EC 2.7.7.24
   dTTP + D Glucose 1 phosphate + H → dTDPglucose + Diphosphate  (cytoplasm)
   Genes: COBRAProtein228 [L197041]

2. dTDPglucose 4 6 dehydratase (TDPGDH), EC 4.2.1.46
   dTDPglucose → dTDP 4 dehydro 6 deoxy D glucose + H2O  (cytoplasm)
   Genes: COBRAProtein499 [L199221]

3. dTDP 4 dehydrorhamnose 3 5 epimerase (TDPDRE), EC 5.1.3.13
   dTDP 4 dehydro 6 deoxy D glucose ⇌ dTDP 4 dehydro 6 deoxy L mannose  (cytoplasm)
   Genes: COBRAProtein497 [L198323]

4. dTDP 4 dehydrorhamnose reductase (TDPDRR), EC 1.1.1.133
   dTDP 6 deoxy L mannose + NADP+ ⇌ dTDP 4 dehydro 6 deoxy L mannose + H + Nicotinamide adenine dinucleotide phosphate reduced  (cytoplasm)
   Genes: COBRAProtein498 [L320]